Convergent Canonical Pathways in Autism Spectrum Disorder from Proteomic, Transcriptomic and DNA Methylation Data
Convergent Canonical Pathways in Autism Spectrum Disorder from Proteomic, Transcriptomic and DNA Methylation Data. Caitlyn Mahony, et al. Int J Mol Sci. 2021 Oct;22(19):10757. PMC8509728, F2

ASD proteomic profiles converge on four canonical pathways involved in mitochondrial metabolism, neurogenesis and neuroinflammation. (A) The Venn diagram shows the Hallmark canonical pathways implicated in seven or more independent datasets (in blue), the enriched canonical pathways in the 121 differentially expressed proteins implicated in transcriptomic and DNAm datasets (light grey) and the pathways that overlap (in bold font). (B) The four pathways implicated in both analyses (A) converge on the regulation of the following biological processes (in blue): neural stem cell proliferation, neurogenesis, mitochondrial metabolism, and inflammation. The mTORC1 signalling pathway induces oxidative phosphorylation via the activation of camp-responsive element binding protein 1 (CREB1) and peroxisome proliferator-activated receptor gamma coactivator 1-alpha (PPARGC1A), which regulates mitochondrial metabolism and the antioxidant response. PPARGC1A is regulated by peroxisome proliferator-activated receptor gamma (PPARGy), which acts as a master regulator of lipid metabolism and is essential to induce adipogenesis. Adipogenesis is negatively regulated by WNT signalling, which inhibits PPARGy, PPARGC1A and mTORC1 signalling to regulate stem cell proliferation and differentiation. Mitochondrial metabolism regulates metabolic and redox homeostasis which governs the inflammatory profile of microglia. Oxidative stress leads to the over proliferation of reactive microglia, which triggers the pro-inflammatory complement response.

Text mining of the figure suggests these Homo sapiens genes: TP53, TP63, TP73, IFNG, DCDC2, MTOR, RPTOR, PPARGC1A, PRKAA1, PRKAA2, PRKAB1, PRKAB2, PRKAG1, PRKAG2, PRKAG3
